# TIMP4
Organism: Homo sapiens
Identifier: Q99727
Protein name: Metalloproteinase inhibitor 4

Regulation collected from pathway and interaction resources:
Signalling regulators without a cited paper, each activates TIMP4: HERPUD1 [Wang]
AR (Androgen receptor) regulates transcription of TIMP4 [HTRIdb; PMID 20610535]
ESR1 (Estrogen receptor) induces transcription of TIMP4 [ExTRI, GEREDB, NTNU.Curated, RegNetwork, TRED, DoRothEA confidence D; PMID 15273280]
Binding partners, no direction known: MMP14 [HPRD, Lit-BM-17; PMID 11178970, 12475252]; MMP2 [HINT, HPRD, Lit-BM-17, SPIKE; PMID 12374789, 12475252, 9182583, 16189514]

Intercellular roles and location: ecm, ecm regulator, extracellular, intracellular, secreted, secreted peptidase inhibitor